Organism: Plasmodium falciparum 3D7
Source: Malaria Parasite Metabolic Pathways (MPMP)

Proteins in the map:
- PF3D7_1023900
- PF3D7_1223300: DNA gyrase subunit A
- PF3D7_1211300: DNA helicase MCM8, putative
- PF3D7_0706700: DNA mismatch repair protein MSH2, putative
- PF3D7_0726300: DNA mismatch repair protein PMS1, putative
- PF3D7_0625300
- PF3D7_1037000: DNA polymerase zeta catalytic subunit, putative
- PF3D7_1438700: DNA primase small subunit
- PF3D7_1474300: DNA repair metallo-beta-lactamase protein, putative
- PF3D7_0814200: DNA/RNA-binding protein Alba 1
- PF3D7_1347500: DNA/RNA-binding protein Alba 4
- PF3D7_1467100: DNA-3-methyladenine glycosylase, putative
- PF3D7_0318200: DNA-directed RNA polymerase II subunit RPB1
- PF3D7_0909900: helicase ski2w
- PF3D7_1107300: polyadenylate-binding protein-interacting protein 1, putative
- PF3D7_1361900: proliferating cell nuclear antigen 1
- PF3D7_1428300: proliferation-associated protein 2g4, putative
- PF3D7_1362200: RuvB-like helicase 3
- PF3D7_1415000: uracil-DNA glycosylase
- PF3D7_0203900: 5'-3' exonuclease, putative
- PF3D7_1445900: ATP-dependent RNA helicase ddx17
- PF3D7_0209800
- PF3D7_0321600: ATP-dependent RNA helicase ddx42, putative
- PF3D7_1426100: transcription factor btf3, putative
- PF3D7_1103800: CCR4-NOT transcription complex subunit not1-g, putative
- PF3D7_0317700: CPSF (cleavage and polyadenylation specific factor), subunit A, putative
- PF3D7_1324500: DEAD box helicase, putative
- PF3D7_0721300
- PF3D7_0903400: ATP-dependent RNA helicase ddx60, putative
- PF3D7_1439100: DEAD/DEAH box helicase, putative
- PF3D7_0906000
- PF3D7_1354300: large subunit rRNA methyltransferase, putative
- PF3D7_0623100: nuclear polyadenylated rna-binding protein nab2
- PF3D7_0405400: pre-mRNA-processing-splicing factor 8, putative
- PF3D7_1231600: pre-mRNA-splicing factor ATP-dependent RNA helicase PRP2, putative
- PF3D7_1030100: pre-mRNA-splicing factor ATP-dependent RNA helicase PRP22, putative
- PF3D7_0516000: RAP protein, putative
- PF3D7_0518100
- PF3D7_0604800: RAP protein, putative
- PF3D7_0709600: ribonucleases P/MRP protein subunit POP1, putative
- PF3D7_0511500: RNA pseudouridylate synthase, putative
- PF3D7_0414500: RNA-binding protein, putative
- PF3D7_0811900: RNA-binding protein, putative
- PF3D7_0929200: RNA-binding protein, putative
- PF3D7_1022000: RNA-binding protein uis12, putative
- PF3D7_1429400: rRNA (adenosine-2'-O-)-methyltransferase, putative
- PF3D7_0720100: pre-rRNA-processing protein ESF2, putative
- PF3D7_0934100
- PF3D7_1107800: AP2 domain transcription factor, putative
- PF3D7_1317200
- PF3D7_1342900: ap2 domain transcription factor ap2-hs
- PF3D7_0622900
- PF3D7_0704200: RNA cytosine C(5)-methyltransferase, putative
- PF3D7_1136300: tudor staphylococcal nuclease
- PF3D7_1343900: U4/U6 small nuclear ribonucleoprotein PRP4, putative
- PF3D7_0409800: zinc finger protein, putative
- PF3D7_1009400
- PF3D7_1134600: zinc finger protein, putative
- PF3D7_1234100: bromodomain protein 5
- PF3D7_1118600
- PF3D7_0711400
- PF3D7_1221000: histone-lysine N-methyltransferase, H3 lysine-4 specific
- PF3D7_0629700: SET domain protein, putative
- PF3D7_1322100: set domain-containing protein 2
- PF3D7_1105400: 40S ribosomal protein S4, putative
- PF3D7_1302800: 40S ribosomal protein S7, putative
- PF3D7_0524600: 50S ribosomal protein L12, apicoplast, putative
- PF3D7_1363300: 50S ribosomal protein L9, mitochondrial, putative
- PF3D7_1027800: 60S ribosomal protein L3
- PF3D7_1130200: 60S ribosomal protein P0
- PF3D7_1367700: alanine--tRNA ligase
- PF3D7_0913900: arginine--tRNA ligase, putative
- PF3D7_0514300: aspartate--tRNA ligase, putative
- PF3D7_1357100: elongation factor 1-alpha
- PF3D7_1338300: elongation factor 1-gamma, putative
- PF3D7_1451100: elongation factor 2
- PF3D7_1312900: eukaryotic translation initation factor 4 gamma
- PF3D7_1410600: eukaryotic translation initiation factor 2 subunit gamma, putative
- PF3D7_1028400
- PF3D7_1232000: phenylalanine--tRNA ligase
- PF3D7_0816000: ribosome assembly protein RRB1, putative
- PF3D7_1032000: ribosome maturation factor RimM, putative
- PF3D7_1457000: signal peptide peptidase
- PF3D7_0828500: translation initiation factor eIF-2B subunit alpha, putative
- PF3D7_1461900: valine--tRNA ligase, putative
- PF3D7_0818200: 14-3-3 protein
- PF3D7_1129200: 26S proteasome regulatory subunit RPN7, putative
- PF3D7_0301300
- PF3D7_0403800: alpha/beta hydrolase, putative
- PF3D7_0728700: alpha/beta hydrolase, putative
- PF3D7_0826200: alpha/beta hydrolase, putative
- PF3D7_1233600: asparagine and aspartate rich protein 1
- PF3D7_1126700: conserved plasmodium protein, unknown function
- PF3D7_1444200: EF-hand calcium-binding domain-containing protein, putative
- PF3D7_1103700: casein kinase II beta chain
- PF3D7_0317200: cdc2-related protein kinase 4
- PF3D7_0605500: cyclin dependent kinase binding protein, putative
- PF3D7_1209400: cytosolic iron-sulfur protein assembly protein 1, putative
- PF3D7_1116700: dipeptidyl aminopeptidase 1 cathepsin C, homolog
- PF3D7_1247800: dipeptidyl aminopeptidase 2
- PF3D7_0309000: dual specificity protein phosphatase
- PF3D7_0704600: HECT-type E3 ubiquitin ligase UT
- PF3D7_1222300: endoplasmin, putative
- PF3D7_0409400: chaperone protein dnaj; heat shock protein 40
- PF3D7_0818900: PfHsp70-1
- PF3D7_0917900: PfHsp70-2
- PF3D7_1134000: PfHsp70-3
- PF3D7_0831700: PfHsp70-x
- PF3D7_0708500: heat shock protein 86 family protein
- PF3D7_0708400: heat shock protein 90
- PF3D7_1118200
- PF3D7_1118300: insulinase, putative
- PF3D7_1343700: kelch protein K13
- PF3D7_1438400: metacaspase-2
- PF3D7_1416200: metacaspase-3, putative
- PF3D7_1306500: MORN repeat protein, putative
- PF3D7_1012700: NLI interacting factor-like phosphatase, putative
- PF3D7_0923100
- PF3D7_1121000: palmitoyltransferase DHHC3
- PF3D7_0321500: peptidase, putative
- PF3D7_0322000: peptidyl-prolyl cis-trans isomerase
- PF3D7_0919200: PPPDE peptidase, putative
- PF3D7_0919400: protein disulfide-isomerase pdi-trans
- PF3D7_0926100: protein kinase, putative
- PF3D7_1106800: pseudo-tyrosine kinase-like protein
- PF3D7_1138500: protein phosphatase 2C protein phosphatase PPM2
- PF3D7_0302100: serine/threonine protein kinase
- PF3D7_1356800: serine/threonine protein kinase ark3, putative
- PF3D7_1018200: serine/threonine protein phosphatase 8, putative
- PF3D7_1246900
- PF3D7_0919800: TLD domain-containing protein
- PF3D7_0413900: ubiquitin carboxyl-terminal hydrolase 13, putative
- PF3D7_1460400: ubiquitin carboxyl-terminal hydrolase isozyme L3
- PF3D7_0726500
- PF3D7_1350400: ubiquitin-activating enzyme E1, putative
- PF3D7_0922100: ubiquitin-like protein, putative
- PF3D7_0321800: WD repeat-containing protein, putative
- PF3D7_1138800
- PF3D7_0309500: asparagine synthetase [glutamine-hydrolyzing], putative
- PF3D7_0405700: lysine decarboxylase, putative
- PF3D7_1435300: glutamate synthase [NADH], putative
- PF3D7_1205100: O-phosphoseryl-tRNA(Sec) selenium transferase, putative
- PF3D7_0520900: S-adenosyl-L-homocysteine hydrolase adenosylhomocysteinase
- PF3D7_1015900: enolase
- PF3D7_1444800: fructose-bisphosphate aldolase
- PF3D7_1453800: glucose-6-phosphate dehydrogenase-6-phosphogluconolactonase
- PF3D7_1025100: glutamine--fructose-6-phosphate aminotransferase [isomerizing], putative
- PF3D7_1462800: glyceraldehyde-3-phosphate dehydrogenase
- PF3D7_1012400: hypoxanthine-guanine phosphoribosyltransferase
- PF3D7_1324900: L-lactate dehydrogenase
- PF3D7_0820200: phosphatidylglycerophosphate synthase
- PF3D7_0626800: pyruvate kinase
- PF3D7_1037100: pyruvate kinase 2, pyrkii
- PF3D7_0525100: acyl-CoA synthetase
- PF3D7_1238800: acyl-CoA synthetase
- PF3D7_1010700: dolichyl-phosphate-mannose-protein mannosyltransferase, putative
- PF3D7_1128400: geranylgeranyl pyrophosphate synthase, putative
- PF3D7_0515300: phosphatidylinositol 3-kinase
- PF3D7_1351000: phosphatidylinositol transfer protein, putative
- PF3D7_0704400: phosphoinositide-binding protein, putative
- PF3D7_0104200: StAR-related lipid transfer protein
- PF3D7_1404600: Adenylyl cyclase Aca
- PF3D7_0802600: Adenylyl cyclase, Acb
- PF3D7_1344800: aspartate carbamoyltransferase
- PF3D7_1138400: guanylyl cyclase alfa Gca
- PF3D7_1360500: guanylyl cyclase beta
- PF3D7_0517500: UTP--glucose-1-phosphate uridylyltransferase, putative
- PF3D7_1420600: pantothenate kinase 1
- PF3D7_1249900: ribosomal RNA small subunit methyltransferase a2, putative
- PF3D7_1434800: mitochondrial acidic protein MAM33, putative
- PF3D7_1132700: 50s ribosomal protein l2, putative
- PF3D7_1450300
- PF3D7_1250100: osmiophilic body protein g377
- PF3D7_0305800: P-loop containing nucleoside triphosphate hydrolase, putative
- PF3D7_0525500: WD repeat-containing protein, putative
- PF3D7_0813700: ABC transporter F family member 1, putative, ABCF1
- PF3D7_0319700
- PF3D7_0629500: amino acid transporter aat1
- PF3D7_0727800: cation transporting ATPase, putative
- PF3D7_1220300: cell cycle associated protein, putative
- PF3D7_0715800: drug/metabolite transporter dmt1, putative, DMT1
- PF3D7_1107900
- PF3D7_0112200
- PF3D7_1412300: nuclear transport factor 2, putative
- PF3D7_0905100
- PF3D7_1227200: potassium channel K1
- PF3D7_1235200: V-type K+-independent H+-translocating inorganic pyrophosphatase, VP2
- PF3D7_0405300
- PF3D7_0903800: LCCL domain-containing protein
- PF3D7_1451600: LCCL domain-containing protein
- PF3D7_0320100: protein transport protein SEC22
- PF3D7_0724000: Rab GTPase activator and protein kinase, putative
- PF3D7_1467900: rab GTPase activator, putative
- PF3D7_0419600: ran-specific GTPase-activating protein 1, putative
- PF3D7_1353400: Ran-binding protein, putative
- PF3D7_1034000: Sec1 family protein, putative, SLY1
- PF3D7_1438100: secretory complex protein 62
- PF3D7_1104100: syntaxin, Qa-SNARE family
- PF3D7_0505100: trafficking protein particle complex subunit 8, putative
- PF3D7_0103100: vacuolar protein sorting-associated protein 51, putative
- PF3D7_1149000
- PF3D7_1208200: cysteine repeat modular protein 3
- PF3D7_1301600: erythrocyte binding antigen-140
- PF3D7_0100100
- PF3D7_0412900
- PF3D7_0421300: erythrocyte membrane protein 1, PfEMP1
- PF3D7_0632800
- PF3D7_0700100
- PF3D7_0800300: erythrocyte membrane protein 1, PfEMP1
- PF3D7_0809100
- PF3D7_0833500: erythrocyte membrane protein 1, PfEMP1
- PF3D7_1000100: erythrocyte membrane protein 1, PfEMP1
- PF3D7_1100200: erythrocyte membrane protein 1, PfEMP1
- PF3D7_1200400: erythrocyte membrane protein 1, PfEMP1
- PF3D7_1240400: erythrocyte membrane protein 1, PfEMP1
- PF3D7_1300100
- PF3D7_1373500: erythrocyte membrane protein 1, PfEMP1
- PF3D7_1200600: erythrocyte membrane protein 1, PfEMP1
- PF3D7_1471100: exported protein 2
- PF3D7_1117700: GTP-binding nuclear protein RAN/TC4
- PF3D7_0220000: liver stage antigen 3
- PF3D7_0500800
- PF3D7_0532300: Plasmodium exported protein (PHISTb), unknown function
- PF3D7_1016600: Plasmodium exported protein (PHISTc), unknown function
- PF3D7_0113400
- PF3D7_0501000: Plasmodium exported protein, unknown function
- PF3D7_0101600: PIR protein rifin
- PF3D7_0600700: rifin PIR protein
- PF3D7_0808800: PIR protein rifin
- PF3D7_0901100: rifin
- PF3D7_0901500: rifin
- PF3D7_1000200: PIR protein rifin
- PF3D7_1000400: rifin PIR protein
- PF3D7_1000500: rifin PIR protein
- PF3D7_1150000: PIR protein rifin
- PF3D7_1254200: rifin
- PF3D7_1373400: PIR protein rifin
- PF3D7_1479400: rifin PIR protein
- PF3D7_1479700: rifin PIR protein
- PF3D7_1040200: PIR protein stevor
- PF3D7_1372500
- PF3D7_0115000: surface-associated interspersed protein 1.3 (SURFIN 1.3)
- PF3D7_0831100: surface-associated interspersed protein 8.1 (SURFIN 8.1)
- PF3D7_0603400: trophozoite exported protein 1
- PF3D7_0612700: 6-cysteine protein p12
- PF3D7_1364100: 6-cysteine protein p92
- PF3D7_0315200
- PF3D7_0718000: dynein heavy chain, putative
- PF3D7_1122900: dynein heavy chain, putative
- PF3D7_1434500
- PF3D7_0918000: glideosome-associated protein 50 secreted acid phosphatase
- PF3D7_1016300: glycophorin binding protein
- PF3D7_0929400: high molecular weight rhoptry protein 2
- PF3D7_1003600: inner membrane complex protein 1c, putative
- PF3D7_0525800
- PF3D7_1245600: kinesin-15, putative
- PF3D7_0319400: kinesin-8x
- PF3D7_0202000
- PF3D7_1335100: merozoite surface protein 7
- PF3D7_0402300
- PF3D7_1452000: rhoptry neck protein 2
- PF3D7_1116000
- PF3D7_1366400: rhoptry protein RHOP148
- PF3D7_0613300: rhoptry protein ROP14
- PF3D7_0501600
- PF3D7_0501500
- PF3D7_0207800: serine repeat antigen 3
- PF3D7_0504700
- PF3D7_1130700: structural maintenance of chromosomes protein 1, putative
- PF3D7_1440500: allantoicase, putative
- PF3D7_0105700: asparagine-rich antigen Pfa35-2
- PF3D7_0809200: asparagine-rich antigen Pfa55-14
- PF3D7_1207700
- PF3D7_0530800
- PF3D7_1475400: cysteine repeat modular protein 4
- PF3D7_0612200: leucine-rich repeat protein
- PF3D7_1014200: male gamete fusion factor HAP2, putative
- PF3D7_0510300: stripes inner membrane complex protein, putative

This is the pathway Peptides with confirmed methylated lysine residues

Category: Biochemistry > Post-translational - Single amino acid modification
